Organism: Legionella pneumophila (strain Paris)

Sub-pathway: (R)-pantoate from 3-methyl-2-oxobutanoate
Step 1 of 2: 3-methyl-2-oxobutanoate hydroxymethyltransferase, gene panB (lpp2715), UniProt Q5X1M8, EC 2.1.2.11
  (6R)-5,10-methylene-5,6,7,8-tetrahydrofolate + 3-methyl-2-oxobutanoate + H2O = 2-dehydropantoate + (6S)-5,6,7,8-tetrahydrofolate [RHEA:11824]
  Cofactors: Mg(2+)
  Location: Cytoplasm
  Evidence for the pathway: by sequence model

Sub-pathway: beta-alanine from L-aspartate
Step 1 of 1: Aspartate 1-decarboxylase, gene panD (lpp2996), UniProt Q5X0V0, EC 4.1.1.11
  L-aspartate + H(+) = beta-alanine + CO2 [RHEA:19497]
  Cofactors: pyruvate
  Location: Cytoplasm
  Function: Catalyzes the pyruvoyl-dependent decarboxylation of aspartate to produce beta-alanine.
  Evidence for the pathway: by sequence model

Sub-pathway: (R)-pantothenate from (R)-pantoate and beta-alanine
Step 1 of 1: Pantothenate synthetase, gene panC (lpp2716), UniProt Q5X1M7, EC 6.3.2.1
  (R)-pantoate + beta-alanine + ATP = (R)-pantothenate + AMP + diphosphate + H(+) [RHEA:10912]
  Location: Cytoplasm
  Evidence for the pathway: by sequence model

Pathway: (R)-pantothenate biosynthesis (cofactor biosynthesis) in Legionella pneumophila (strain Paris).
